MNXR135267: reaction in the MetaNetX namespace

Reaction: gamma-carotene (MNXM1048) + A (MNXM35) = AH2 (MNXM1102421) + all-trans-beta-carotene (MNXM1108250)
Not balanced or not checked.

The same reaction in each source database:
- ModelSEED rxn06498: gamma-Carotene + A = H+ + beta-Carotene + AH2
